Regulog: LtbR - Mycobacteriaceae
Species: Mycobacteriaceae
Database: RegPrecise 3
Biological process: Leucine biosynthesis
Regulator family: IclR
Regulator type: Transcription factor
Regulation mode: repressor
Genomes: Mycobacterium tuberculosis H37Rv (3 genes); Mycobacterium sp. JLS (3 genes); Mycobacterium marinum M (3 genes); Mycobacterium avium 104 (3 genes); Mycobacterium smegmatis str. MC2 155 (3 genes); Mycobacterium flavescens PYR-GCK (3 genes); Mycobacterium vanbaalenii PYR-1 (3 genes); Mycobacterium abscessus ATCC 19977 (3 genes)
Most common sites: TGTCTCACAAGGAGATACT, AGTATCTCCTTGTGAGACA, CGTCTCGTATTTTGAGATG, CATCTCAAAATACGAGACG, AATCTCACATTGCGGGAGG, AGTATCTCCCTGTGAGACA

Regulated gene orthologs, most conserved first:
- leuC (3-isopropylmalate dehydratase large subunit (EC 4.2.1.33)): 8 of 8 genomes (Rv2988c, Mjls_1901, MMAR_1726, MAV_3838, MSMEG_2387, Mflv_4227, Mvan_2135, MAB_3294c)
- leuD (3-isopropylmalate dehydratase small subunit (EC 4.2.1.33)): 8 of 8 genomes (Rv2987c, Mjls_1902, MMAR_1727, MAV_3837, MSMEG_2388, Mflv_4226, Mvan_2136, MAB_3293c)
- ltbR (Leucine and tryptophan biosynthesis transcriptional regulator LtbR, IclR family): 8 of 8 genomes (Rv2989, Mjls_1900, MMAR_1725, MAV_3839, MSMEG_2386, Mflv_4228, Mvan_2134, MAB_3295)
